One subsystem of OptFlux repository model iSR432, a genome-scale metabolic model of an organism that the file does not name: 1 reaction.

1. BiomassRxn
   0.257981 ala-L + 0.176597 arg-L + 0.218152 asn-L + 0.230279 asp-L + 0.0473897 cys-L + 0.308172 glu-L + 0.103857 gln-L + 0.270219 Glycine + 0.0577859 his-L + 0.343143 ile-L + 0.350015 leu-L + 0.327414 lys-L + 0.101532 met-L + 0.171392 phe-L + 0.137139 pro-L + 0.244439 ser-L + 0.203966 thr-L + 0.03584 trp-L + 0.170935 tyr-L + 0.287641 val-L + 0.0173667 DATP C10H12N5O12P3 + 0.00956675 DCTP C9H12N3O13P3 + 0.00956675 DGTP C10H12N5O13P3 + 0.0173667 DTTP C10H13N2O14P3 + 0.0085628 m12dg_CT + 0.0110441 d12dg_CT + 0.00663106 t12dg_CT + 0.000458142 cdlp_CT + 0.017672 pgly_CT + 0.00217459 lysylpgly_CT + 0.0562227 psetha_CT + 0.000683646 lipo1_24_CT + 0.000612248 lipo2_24_CT + 0.00181609 lipo3_24_CT + 0.00146749 lipo4_24_CT + 0.101806 peptido_CT + 0.00361829 gtca1_45_CT + 0.00234387 gtca2_45_CT + 0.00181643 gtca3_45_CT + 0.00311982 tcam_CT + 0.7063 Potassium + 0.1017 Magnesium + 0.0034 Iron (Fe3+) + 0.0032 Calcium + 0.0009 Diphosphate + 0.0162 NAD+ + 0.0047 AMP C10H12N5O7P + 0.001 CMP C9H12N3O8P + 0.0009 NADP+ + 0.0005 GMP C10H12N5O8P + 0.0003 CDP C9H12N3O11P2 + 0.0002 NADPH + 0.0002 GDP C10H12N5O11P2 + 0.0415 UTP C9H11N2O15P3 + 105.053 ATP C10H12N5O13P3 + 0.0394 CTP C9H12N3O14P3 + 0.0674 GTP C10H12N5O14P3 -> 105.053 Phosphate + 105.053 H+ + 105.051 ADP C10H12N5O10P2  (cytosol)

Subsystem: BiomassObjective